Activation, Constitutive androstane receptor
Key event 715, AOP-Wiki

Level of organisation: Molecular
Component: process signaling (GO:0023052), object nuclear receptor subfamily 1 group I member 3 (PR:000011398), action increased
Downstream events: Altered gene expression specific to CAR activation, Hepatocytes
Taxa (evidence): rat (high), mouse (high), Hamster (high), human (high), dog (high), Monkey (high)
Life stages: All life stages (high)
Sex: Unspecific (high)

Part of:
- Constitutive androstane receptor activation leading to hepatocellular adenomas and carcinomas in the mouse and the rat (AOP 107, as molecular initiating event)

How it works:
The constitutive androstane receptor (CAR; NR1I3) is a nuclear receptor that is expressed primarily in the liver (and to a lesser extent in kidneys, intestines and stomach), which can be activated by xenobiotics or by certain endogenous cellular metabolites. CAR normally is tethered in the cytoplasm via a set of specific proteins including heat shock protein 90 (HSP90) and other chaperones. Chemical ligands bind to the ligand binding site of CAR, and a conformational change frees CAR from the tethering proteins and facilitates its transport into the nucleus. In addition, indirect CAR activators (e.g. phenobarbital) can bind to the EGF receptor to initiate a series of steps that eventually dephosphorylate a critical Threonine-38 residue in CAR, allowing it to migrate into the nucleus. Inside the nucleus, CAR dimerizes with RXRα and this CAR-RXR complex binds to specific response elements on the DNA to activate transcription of specific CAR-responsive genes. CAR is unique among nuclear receptors, in that it is constitutively active when in the nucleus, i.e. it will spontaneously dimerize with RXR and alter gene expression, even without an activator bound to its ligand binding domain. When activated and translocated to the nucleus, CAR alters the transcription of multiple genes, and it is the altered levels of these gene transcripts (i.e. mRNA levels) that produce the downstream biological effects following activation of CAR (Omiecinski et al., 2011b; Omiecinski et al., 2011a; Reschly and Krasowski, 2006; Swales and Negishi, 2004).

How it is measured or detected:
Activation of CAR by a chemical substance is often detected in an in vitro system, using a reporter construct that is transiently transfected into a model cell line. The reporter readouts are typically luminescent (e.g. luciferase-based) (Omiecinski et al., 2011b; Stanley et al., 2006). Because CAR is constitutively active, many traditional reporter assay approaches can be confounded due to high background activity when the cytoplasmic tethering complex for CAR is inadequate in the cell line being used. Omiecinski et al. (2011b) were able to develop a successful reporter assay for CAR from mouse, rat, human and dogs by inserting a 5 amino acid modification into the different species' CAR, in conjunction with a luciferase reporter construct driven by a human CYP2B6 response element. This system showed strong responses to model CAR activators that were selective for each species' CAR, which is an important consideration since the ability of a particular chemical to activate the CAR receptor is very species-specific (Omiecinski et al., 2011b). Other groups have used a similar strategy to develop sensitive reporter assays by inserting a single amino acid residue into human CAR (Chen et al., 2010).
With in vivo testing, activation of CAR by a chemical substance is most readily detected by indirect methods, considering the complex set of processes that are involved. Typically, expression of a small subset of genes in a tissue of interest (e.g. liver) that are known to be regulated by CAR can be measured via RT-PCR methods (reverse transcripase - polymerase chain reaction), or for the whole animal transcriptome by microarrays or RNAseq methodologies (Currie et al., 2014; Peffer et al., 2018a; Peffer et al., 2018b). In these experiments, treatment of animals for 7 or 14 days and comparison of the response in control vs. treated tissue is assessed; CAR-responsive genes in mice might include Cyp2b10, Gadd45b, Ki67, Cyp2c55 and Gstm3 (Oshida et al., 2015a; Peffer et al., 2018a; Tojima et al., 2012), but an appropriate set of genes for the species and strain being tested would need to be devised based on the literature. Oshida et al. (2015a) have developed a CAR signature in mice that represents the combined change in an 83-gene signature derived from multiple CAR activating compounds given to groups of mice for 30 days. A compound's response compared to the CAR signature can be compared for both the direction and magnitude of all 83 genes, and a statistically significant match evaluated via Correlation Engine (Illumina). When a known CAR activator (Peffer et al.; Tamura et al., 2013) that was not part of the training set was tested and evaluated, it also gave a clear statistically significant confirmation as a CAR activator (Peffer et al., 2018b).
A more generic in vivo measurement approach that may be applicable in a wider array of species, is to look for increases in enzyme activity or protein levels for CAR-responsive enzymes, such as CYP2B or CYP3A induction (Burke et al., 1985; Burke et al., 1994; Sun et al., 2006). While this approach gives some evidence that the chemical tested is a CAR activator, it must be recognized that other nuclear receptors can also induce the same enzymes to varying extents, so evidence by these methods is suggestive of CAR activation but not definitive. More definitive evidence that a substance is a CAR activator, can be attained in vivo by experiments in CAR null mice or rats, which lack the gene for the CAR molecule. Absence of responses in CAR null mice or rats for the gene expression, CYP2B enzyme induction, liver hepatocellular hypertrophy and increases in liver weight, and presence of these responses in treated wild-type animals, is a convincing proof that these effects were mediated by activation of CAR in the wild-type animals.

Taxonomic applicability:
CAR (NR1I3) is evolutionarily conserved across mammalian species, but is not present in other vertebrate species (Moore et al., 2006; Omiecinski et al., 2011b; Reschly and Krasowski, 2006). The related NR1I nuclear receptors PXR (NR1I2) and VDR (NR1I1) are found in diverse vertebrate species from fish to mammals, and evidence suggests that CAR arose from a duplication of an ancestral PXR gene (Reschly and Krasowski, 2006). CAR exhibits a low sequence conservation of amino acids between species, including the residues of amino acids within the ligand-binding pocket. As a result, different species' CAR receptors have very different abilities to bind and become activated by CAR-activating chemicals (Omiecinski et al., 2011b). In different mammalian species, the role of CAR has been most actively studied in the liver, where it plays a central role in activation of CYP enzymes, Phase II conjugation enzymes, lipid and glucose metabolism and detoxification of bile acids. CAR is also found at lower levels in the intestine, stomach and kidneys (Moore et al., 2006). In rats and mice, CAR has been shown to also stimulate genes responsible for hepatocellular proliferation, and as a result, these species can eventually develop hepatocellular adenomas and carcinomas that do not develop in other mammalian species such as hamsters and humans (Elcombe et al., 2014; Lake, 2018).

References:
Burke, M. D., Thompson, S., Elcombe, C. R., Halpert, J., Haaparanta, T. and Mayer, R. T. (1985), Ethoxy-, pentoxy- and benzyloxyphenoxazones and homologues: a series of substrates to distinguish between different induced cytochromes P-450. Biochem Pharmacol 34, 3337-45.
Burke, M. D., Thompson, S., Weaver, R. J., Wolf, C. R. and Mayer, R. T. (1994), Cytochrome P450 specificities of alkoxyresorufin O-dealkylation in human and rat liver. Biochem Pharmacol 48, 923-36.
Chen, T., Tompkins, L. M., Li, L., Li, H., Kim, G., Zheng, Y. and Wang, H. (2010), A single amino acid controls the functional switch of human constitutive androstane receptor (CAR) 1 to the xenobiotic-sensitive splicing variant CAR3. J Pharmacol Exp Ther 332, 106-15, 10.1124/jpet.109.159210.
Currie, R. A., Peffer, R. C., Goetz, A. K., Omiecinski, C. J. and Goodman, J. I. (2014), Phenobarbital and propiconazole toxicogenomic profiles in mice show major similarities consistent with the key role that constitutive androstane receptor (CAR) activation plays in their mode of action. Toxicology 321, 80-8, 10.1016/j.tox.2014.03.003.
Deguchi, Y., Yamada, T., Hirose, Y., Nagahori, H., Kushida, M., Sumida, K., Sukata, T., Tomigahara, Y., Nishioka, K., Uwagawa, S., Kawamura, S. and Okuno, Y. (2009), Mode of action analysis for the synthetic pyrethroid metofluthrin-induced rat liver tumors: evidence for hepatic CYP2B induction and hepatocyte proliferation. Toxicol Sci 108, 69-80, 10.1093/toxsci/kfp006.
Diwan, B. A., Lubet, R. A., Ward, J. M., Hrabie, J. A. and Rice, J. M. (1992), Tumor-promoting and hepatocarcinogenic effects of 1,4-bis[2-(3,5-dichloropyridyloxy)]benzene (TCPOBOP) in DBA/2NCr and C57BL/6NCr mice and an apparent promoting effect on nasal cavity tumors but not on hepatocellular tumors in F344/NCr rats initiated with N-nitrosodiethylamine. Carcinogenesis 13, 1893-901.
Elcombe, C. R., Peffer, R. C., Wolf, D. C., Bailey, J., Bars, R., Bell, D., Cattley, R. C., Ferguson, S. S., Geter, D., Goetz, A., Goodman, J. I., Hester, S., Jacobs, A., Omiecinski, C. J., Schoeny, R., Xie, W. and Lake, B. G. (2014), Mode of action and human relevance analysis for nuclear receptor-mediated liver toxicity: A case study with phenobarbital as a model constitutive androstane receptor (CAR) activator. Crit Rev Toxicol 44, 64-82, 10.3109/10408444.2013.835786.
Huang, W., Zhang, J., Washington, M., Liu, J., Parant, J. M., Lozano, G. and Moore, D. D. (2005), Xenobiotic stress induces hepatomegaly and liver tumors via the nuclear receptor constitutive androstane receptor. Mol Endocrinol 19, 1646-53, 10.1210/me.2004-0520.
Lake, B. G. (2018), Human relevance of rodent liver tumour formation by constitutive androstane receptor (CAR) activators. Toxicology Research, 10.1039/c8tx00008e. http://dx.doi.org/10.1039/C8TX00008E
Moore, D. D., Kato, S., Xie, W., Mangelsdorf, D. J., Schmidt, D. R., Xiao, R. and Kliewer, S. A. (2006), International Union of Pharmacology. LXII. The NR1H and NR1I receptors: constitutive androstane receptor, pregnene X receptor, farnesoid X receptor alpha, farnesoid X receptor beta, liver X receptor alpha, liver X receptor beta, and vitamin D receptor. Pharmacol Rev 58, 742-59, 10.1124/pr.58.4.6.
Mutoh, S., Osabe, M., Inoue, K., Moore, R., Pedersen, L., Perera, L., Rebolloso, Y., Sueyoshi, T. and Negishi, M. (2009), Dephosphorylation of threonine 38 is required for nuclear translocation and activation of human xenobiotic receptor CAR (NR1I3). J Biol Chem 284, 34785-92, 10.1074/jbc.M109.048108.
Mutoh, S., Sobhany, M., Moore, R., Perera, L., Pedersen, L., Sueyoshi, T. and Negishi, M. (2013), Phenobarbital indirectly activates the constitutive active androstane receptor (CAR) by inhibition of epidermal growth factor receptor signaling. Sci Signal 6, ra31, 10.1126/scisignal.2003705.
Omiecinski, C. J., Coslo, D. M., Chen, T., Laurenzana, E. M. and Peffer, R. C. (2011b), Multi-species analyses of direct activators of the constitutive androstane receptor. Toxicol Sci 123, 550-62, 10.1093/toxsci/kfr191.
Omiecinski, C. J., Vanden Heuvel, J. P., Perdew, G. H. and Peters, J. M. (2011a), Xenobiotic metabolism, disposition, and regulation by receptors: from biochemical phenomenon to predictors of major toxicities. Toxicol Sci 120 Suppl 1, S49-75, 10.1093/toxsci/kfq338.
Oshida, K., Vasani, N., Jones, C., Moore, T., Hester, S., Nesnow, S., Auerbach, S., Geter, D. R., Aleksunes, L. M., Thomas, R. S., Applegate, D., Klaassen, C. D. and Corton, J. C. (2015a), Identification of chemical modulators of the constitutive activated receptor (CAR) in a gene expression compendium. Nucl Recept Signal 13, e002, 10.1621/nrs.13002.
Peffer, R. C., Cowie, D. E., Currie, R. A. and Minnema, D. J. (2018a), Sedaxane-Use of Nuclear Receptor Transactivation Assays, Toxicogenomics, and Toxicokinetics as Part of a Mode of Action Framework for Rodent Liver Tumors. Toxicol Sci 162, 582-598, 10.1093/toxsci/kfx281.
Peffer, R. C., LeBaron, M. J., Battalora, M., Bomann, W. H., Werner, C., Aggarwal, M., Rowe, R. R. and Tinwell, H. (2018b), Minimum datasets to establish a CAR-mediated mode of action for rodent liver tumors. Regul Toxicol Pharmacol 96, 106-120, 10.1016/j.yrtph.2018.04.001.
Peffer, R. C., Moggs, J. G., Pastoor, T., Currie, R. A., Wright, J., Milburn, G., Waechter, F. and Rusyn, I. (2007), Mouse liver effects of cyproconazole, a triazole fungicide: role of the constitutive androstane receptor. Toxicol Sci 99, 315-25, 10.1093/toxsci/kfm154.
Reschly, E. J. and Krasowski, M. D. (2006), Evolution and function of the NR1I nuclear hormone receptor subfamily (VDR, PXR, and CAR) with respect to metabolism of xenobiotics and endogenous compounds. Curr Drug Metab 7, 349-65.
Stanley, L. A., Horsburgh, B. C., Ross, J., Scheer, N. and Wolf, C. R. (2006), PXR and CAR: nuclear receptors which play a pivotal role in drug disposition and chemical toxicity. Drug Metab Rev 38, 515-97, 10.1080/03602530600786232.
Sun, G., Thai, S. F., Lambert, G. R., Wolf, D. C., Tully, D. B., Goetz, A. K., George, M. H., Grindstaff, R. D., Dix, D. J. and Nesnow, S. (2006), Fluconazole-induced hepatic cytochrome P450 gene expression and enzymatic activities in rats and mice. Toxicol Lett 164, 44-53, 10.1016/j.toxlet.2005.11.015.
Swales, K. and Negishi, M. (2004), CAR, driving into the future. Mol Endocrinol 18, 1589-98, 10.1210/me.2003-0397.
Tamura, K., Inoue, K., Takahashi, M., Matsuo, S., Irie, K., Kodama, Y., Ozawa, S., Nishikawa, A. and Yoshida, M. (2013), Dose-response involvement of constitutive androstane receptor in mouse liver hypertrophy induced by triazole fungicides. Toxicol Lett 221, 47-56, 10.1016/j.toxlet.2013.05.011.
Tojima, H., Kakizaki, S., Yamazaki, Y., Takizawa, D., Horiguchi, N., Sato, K. and Mori, M. (2012), Ligand dependent hepatic gene expression profiles of nuclear receptors CAR and PXR. Toxicol Lett 212, 288-97, 10.1016/j.toxlet.2012.06.001.
Wei, P., Zhang, J., Egan-Hafley, M., Liang, S. and Moore, D. D. (2000), The nuclear receptor CAR mediates specific xenobiotic induction of drug metabolism. Nature 407, 920-3, 10.1038/35038112.
Yamada, T., Uwagawa, S., Okuno, Y., Cohen, S. M. and Kaneko, H. (2009), Case study: an evaluation of the human relevance of the synthetic pyrethroid metofluthrin-induced liver tumors in rats based on mode of action. Toxicol Sci 108, 59-68, 10.1093/toxsci/kfp007.
Yamamoto, Y., Moore, R., Goldsworthy, T. L., Negishi, M. and Maronpot, R. R. (2004), The orphan nuclear receptor constitutive active/androstane receptor is essential for liver tumor promotion by phenobarbital in mice. Cancer Res 64, 7197-200, 10.1158/0008-5472.can-04-1459.